MYF6 (myogenic factor 6 (herculin))
Signalling relations curated in SPIKE. Organism: Homo sapiens.

- Interacts with: ID3 [PMID 9242638]; ID2 [PMID 9242638]; ID1 [PMID 9242638]